Kinase: PIK3CG (phosphatidylinositol-4,5-bisphosphate 3-kinase catalytic subunit gamma)
Species: Homo sapiens
Database: PhosphoSitePlus kinase-substrate dataset
Notation: residue and position, then seven residues on each side, with modifiable residues in lower case

Substrates (3):
- SET (SET nuclear proto-oncogene): S93 FVNHPQVsALLGEED in NAP (in vivo and in vitro); S9 sAPAAkVsKkELNsN (in vivo and in vitro)
- SRC (SRC proto-oncogene, non-receptor tyrosine kinase): S39 FPAsQtPsKPAsAdG (in vitro); S70 LFGGFNssDtVtsPQ (in vitro)
- PIK3CG (phosphatidylinositol-4,5-bisphosphate 3-kinase catalytic subunit gamma): S1101 IKQGEKHsA______ (in vitro)
